Nucleotide interconversion in an organism that the file does not name
Subsystem of Published model iCB925, a genome-scale metabolic model of an organism that the file does not name. It holds 3 reactions and 4 genes.
The model file names no subsystems; reactions are grouped by the subsystem or pathway that their identifiers have in BiGG, VMH, KEGG or MetaCyc, so a group may be only a fragment of its pathway.

reaction | equation | compartment | EC | gene rule | PMID
CYTDK3 | cytd + itp → cmp + h + idp | cytoplasm | - | Cbei_2856 or Cbei_4512 | -
CYTDK4 | cytd + datp → cmp + dadp + h | cytoplasm | - | Cbei_2856 or Cbei_4512 | -
URIDK2 | atp + dump ⇌ adp + dudp | cytoplasm | - | Cbei_0113 or Cbei_1515 | -